MNXR185690: reaction in the MetaNetX namespace

Reaction: diphosphate (MNXM11) + 2 H(+) (MNXM1) + AMP (MNXM728294) + a [lipoyl-carrier protein] N6-octanoyl-L-lysine (MNXM8958) = BCCP-monomers (MNXM16230) + ATP (MNXM3) + octanoate (MNXM750)
Mass and charge balanced.
Compounds:
- diphosphate (MNXM11; chebi:33019), HO7P2, charge -3, SMILES [H]OP(=O)([O-])OP(=O)([O-])[O-]
- H(+) (MNXM1; mnx:PROTON), H, charge 1, SMILES [H+]
- AMP (MNXM728294; chebi:456215), C10H12N5O7P, charge -2, SMILES NC1=NC=NC2=C1N=CN2[C@@H]1O[C@H](COP(=O)([O-])[O-])[C@@H](O)[C@H]1O
- a [lipoyl-carrier protein] N6-octanoyl-L-lysine (MNXM8958; metacycM:Octanoylated-domains), C14H26N2O2*2, charge 0, SMILES [*]N[C@@H](CCCCNC(=O)CCCCCCC)C([*])=O
- BCCP-monomers (MNXM16230; seedM:cpd22422), C6H14N2O*2, charge 2, SMILES [*][NH2+][C@@H](CCCC[NH3+])C([*])=O
- ATP (MNXM3; chebi:30616), C10H12N5O13P3, charge -4, SMILES NC1=NC=NC2=C1N=CN2[C@@H]1O[C@H](COP(=O)([O-])OP(=O)([O-])OP(=O)([O-])[O-])[C@@H](O)[C@H]1O
- octanoate (MNXM750; chebi:25646), C8H15O2, charge -1, SMILES CCCCCCCC(=O)[O-]

The same reaction in each source database:
- ModelSEED rxn44377: ATP + octanoate + BCCP-monomers = PPi + AMP + 2 H+ + Octanoylated-domains
